Reaction: 1,2-Diacyl-sn-glycerol(18:2(9Z,12Z)/20:5(5Z,8Z,11Z,14Z,17Z)) (MNXM1091559) + Phosphatidylcholine(18:2(9Z,12Z)/18:3(6Z,9Z,12Z)) (MNXM1093784) = 1-18:2(9Z,12Z)-2-lysophosphatidylcholine (MNXM1091653) + Triacylglycerol (18:2(9Z,12Z)/20:5(5Z,8Z,11Z,14Z,17Z)/18:3(6Z,9Z,12Z)) (MNXM1094224)
Not balanced or not checked.
Compounds:
- 1,2-Diacyl-sn-glycerol(18:2(9Z,12Z)/20:5(5Z,8Z,11Z,14Z,17Z)) (MNXM1091559; biggM:12dgr182n6205n3)
- Phosphatidylcholine(18:2(9Z,12Z)/18:3(6Z,9Z,12Z)) (MNXM1093784; biggM:pc182n6183n6)
- 1-18:2(9Z,12Z)-2-lysophosphatidylcholine (MNXM1091653; biggM:1agpc182)
- Triacylglycerol (18:2(9Z,12Z)/20:5(5Z,8Z,11Z,14Z,17Z)/18:3(6Z,9Z,12Z)) (MNXM1094224; biggM:tag182n6205n3183n6)

The same reaction in each source database:
- BiGG: 1-18:2(9Z,12Z)-2-lysophosphatidylcholine + Triacylglycerol (18:2(9Z,12Z)/20:5(5Z,8Z,11Z,14Z,17Z)/18:3(6Z,9Z,12Z)) = Phosphatidylcholine(18:2(9Z,12Z)/18:3(6Z,9Z,12Z)) + 1,2-Diacyl-sn-glycerol(18:2(9Z,12Z)/20:5(5Z,8Z,11Z,14Z,17Z))

Names: Phospholipid: diacylglycerol acyltransferase (18:2(9Z,12Z)/20:5(5Z,8Z,11Z,14Z,17Z)/18:3(6Z,9Z,12Z))

Source identifiers: BiGG PLDAGAT_LNA_EPA_GLNA_PC_5_c
MetaNetX MNXR161536
